Data on one enzyme class from the literature (BRENDA) (part 3 of 11)
Reaction: (S)-malate + NAD+ = oxaloacetate + NADH + H+

Hartl, T.; Grossebueter, W.; Goerisch, H.; Stezowski, J.J. Crystalline NAD/NADP-dependent malate dehydrogenase; the enzyme from the thermoacidophilic archaebacterium Sulfolobus acidocaldarius (1987), Biol. Chem. Hoppe-Seyler, 368, 259-267.
Organisms: Escherichia coli, Laceyella sacchari, Methanospirillum hungatei, Methanothermobacter thermautotrophicus, Sulfolobus acidocaldarius, Thermoplasma acidophilum, Thermus aquaticus, Thermus thermophilus, Sus scrofa
Natural substrates and products: malate + NAD+ <=> oxaloacetate + NADH + H+ [Thermus aquaticus, Thermus thermophilus, Escherichia coli, Sus scrofa, Methanothermobacter thermautotrophicus, Sulfolobus acidocaldarius, Thermoplasma acidophilum, Laceyella sacchari]
Substrates and products: (S)-malate + NAD+ <=> oxaloacetate + NADH + H+ [Thermus aquaticus, Thermus thermophilus, Escherichia coli, Sus scrofa, Methanothermobacter thermautotrophicus, Sulfolobus acidocaldarius, Thermoplasma acidophilum, Laceyella sacchari]; (S)-malate + NAD+ <=> oxaloacetate + NADH + H+ (low activity in this direction) [Sulfolobus acidocaldarius]; oxaloacetate + NADH <=> L-malate + NAD+ [Thermus aquaticus, Thermus thermophilus, Escherichia coli, Sus scrofa, Methanothermobacter thermautotrophicus, Sulfolobus acidocaldarius, Thermoplasma acidophilum, Laceyella sacchari]; oxaloacetate + NADH -> L-malate + NAD+ [Methanospirillum hungatei]; oxaloacetate + NADH + H+ <=> (S)-malate + NAD+ [Sulfolobus acidocaldarius]; oxaloacetate + NADPH + H+ <=> (S)-malate + NADP+ [Sulfolobus acidocaldarius]
Cofactors: NAD+ [Sulfolobus acidocaldarius, Thermoplasma acidophilum]; NADH (A-side stereospecificity) [Sulfolobus acidocaldarius]; NADP+ [Sulfolobus acidocaldarius, Thermoplasma acidophilum]; NADPH (A-side stereospecificity) [Sulfolobus acidocaldarius]
Inhibitors (-): (S)-malate (product inhibition, 66% inhibition at 5 mM) [Sulfolobus acidocaldarius]; 2-oxoglutarate (44% inhibition at 5 mM) [Sulfolobus acidocaldarius]; alpha-ketoglutarate [Methanospirillum hungatei, Sulfolobus acidocaldarius]; L-malate [Methanospirillum hungatei, Sus scrofa]; L-malate (product inhibition) [Sulfolobus acidocaldarius]; not inhibitory: AMP, ADP, ATP [Sulfolobus acidocaldarius]; NAD+ (product inhibition; product inhibition, 29% inhibition at 5 mM, 42% inhibition at 10 mM) [Sulfolobus acidocaldarius]; NADP+ (product inhibition; product inhibition, 26% inhibition at 10 mM) [Sulfolobus acidocaldarius]; oxaloacetate (substrate inhibition; substrate inhibition, 29% inhibition at 5 mM) [Sulfolobus acidocaldarius]; oxaloacetate [Sus scrofa]; oxaloacetate (substrate inhibition) [Thermus thermophilus]
KM: 0.0041 mM for NADH [Sulfolobus acidocaldarius]; 0.0041 mM for NADH (40°C, pH 5.8) [Sulfolobus acidocaldarius]; 0.052 mM for oxaloacetate [Sulfolobus acidocaldarius]; 0.052 mM for oxaloacetate (40°C, pH 5.8) [Sulfolobus acidocaldarius]; 0.2 mM for NADPH [Sulfolobus acidocaldarius]
kcat: 2.62 s-1 for oxaloacetate [Sulfolobus acidocaldarius]
Specific activity: 1.5 µmol/min/mg (L-malate oxidation in presence of NAD+) [Sulfolobus acidocaldarius]; 277 µmol/min/mg [Sulfolobus acidocaldarius]; 277 µmol/min/mg (40°C, pH 5.8) [Sulfolobus acidocaldarius]
Source tissue: heart [Sus scrofa]
Subunits: tetramer [Escherichia coli, Thermoplasma acidophilum, Laceyella sacchari]; tetramer (4 * 34000, SDS-PAGE) [Sulfolobus acidocaldarius]
Molecular weight: 34000 Da (4 * 34000, SDS-PAGE) [Sulfolobus acidocaldarius]; 97000 Da (gel filtration) [Sulfolobus acidocaldarius]; 128500 Da (ultracentrifugation) [Sulfolobus acidocaldarius]; 128500 Da (ultracentrifugation, sedimentation equilibrium studies) [Sulfolobus acidocaldarius]; 134000 Da (cross-linking data) [Sulfolobus acidocaldarius]; 134000 Da (SDS-PAGE of enzyme after cross-linking) [Sulfolobus acidocaldarius]; 140000 Da [Laceyella sacchari]
Temperature range: 8-80 °C [Sulfolobus acidocaldarius]
pH stability: 3 (complete inactivation) [Sulfolobus acidocaldarius]; 5.5 (24 h, 50% loss of activity) [Sulfolobus acidocaldarius]; 7 (inactivation below) [Sulfolobus acidocaldarius]; 7-9 (quite stable) [Sulfolobus acidocaldarius]
Thermal stability: activity of purified enzyme decreases continually from 4°C to 80°C [Sulfolobus acidocaldarius]; 75 °C (15 min, 75% residual activity, purified enzyme) [Sulfolobus acidocaldarius]; 80 °C (15 min, no loss of activity, enzyme in crude extract) [Sulfolobus acidocaldarius]
Storage: -20°C, can be stored over months [Sulfolobus acidocaldarius]; 4°C, pH 7.0-9.0, concentration of 0.0018 mg/ml, quite stable. Below pH 7.0, inactivation occurs [Sulfolobus acidocaldarius]
Crystal structure: in presence of ethylene glycol 4000 [Sulfolobus acidocaldarius]

Tayeh, M.A.; Madigan, M.T. Malate dehydrogenase in phototrophic purple bacteria: Purification, molecular weight, and quaternary structure (1987), J. Bacteriol., 169, 4196-4202.
Organisms: Bacillus sp. (in: Bacteria), Bacillus subtilis, Brevibacterium sp., Corynebacterium sp., Escherichia coli, Geobacillus stearothermophilus, Halobacterium salinarum, Laceyella sacchari, Methanospirillum hungatei, no activity in Chromatium sp., Priestia megaterium, Rhodobacter capsulatus 37b4, Rhodocyclus purpureus, Rhodocyclus purpureus 6770, Rhodomicrobium vannielii, Rhodomicrobium vannielii EY33, Rhodopseudomonas palustris, Rhodospirillum rubrum, Rhodospirillum rubrum 1.1.1, Sulfolobus acidocaldarius, Thermoplasma acidophilum, [Bacillus] caldolyticus, Bos taurus, Rhodobacter capsulatus, Rhodobacter capsulatus B100, Sus scrofa
Natural substrates and products: malate + NAD+ <=> oxaloacetate + NADH + H+ [Bacillus subtilis, Escherichia coli, Sus scrofa, Bos taurus, Geobacillus stearothermophilus, Priestia megaterium, Rhodopseudomonas palustris, Halobacterium salinarum, Sulfolobus acidocaldarius, Thermoplasma acidophilum, Rhodobacter capsulatus, Corynebacterium sp., Bacillus sp. (in: Bacteria), [Bacillus] caldolyticus, Rhodospirillum rubrum, Brevibacterium sp., Rhodomicrobium vannielii, Laceyella sacchari, Rhodocyclus purpureus, Rhodobacter capsulatus B100, Rhodocyclus purpureus 6770, Rhodospirillum rubrum 1.1.1, Rhodobacter capsulatus 37b4, Rhodomicrobium vannielii EY33]
Substrates and products: (S)-malate + NAD+ <=> oxaloacetate + NADH + H+ [Bacillus subtilis, Escherichia coli, Sus scrofa, Bos taurus, Geobacillus stearothermophilus, Priestia megaterium, Rhodopseudomonas palustris, Halobacterium salinarum, Sulfolobus acidocaldarius, Thermoplasma acidophilum, Rhodobacter capsulatus, Corynebacterium sp., Bacillus sp. (in: Bacteria), [Bacillus] caldolyticus, Rhodospirillum rubrum, Brevibacterium sp., Rhodomicrobium vannielii, Laceyella sacchari, Rhodocyclus purpureus, Rhodobacter capsulatus B100, Rhodocyclus purpureus 6770, Rhodospirillum rubrum 1.1.1, Rhodobacter capsulatus 37b4, Rhodomicrobium vannielii EY33]; oxaloacetate + NADH <=> L-malate + NAD+ [Bacillus subtilis, Escherichia coli, Sus scrofa, Bos taurus, Geobacillus stearothermophilus, Priestia megaterium, Rhodopseudomonas palustris, Halobacterium salinarum, Sulfolobus acidocaldarius, Thermoplasma acidophilum, Rhodobacter capsulatus, Corynebacterium sp., Bacillus sp. (in: Bacteria), [Bacillus] caldolyticus, Rhodospirillum rubrum, Brevibacterium sp., Rhodomicrobium vannielii, Laceyella sacchari, Rhodocyclus purpureus, Rhodobacter capsulatus B100, Rhodocyclus purpureus 6770, Rhodospirillum rubrum 1.1.1, Rhodobacter capsulatus 37b4, Rhodomicrobium vannielii EY33]; oxaloacetate + NADH -> L-malate + NAD+ [Methanospirillum hungatei]
Specific activity: 1.6 µmol/min/mg [Rhodobacter capsulatus]; 1.773 µmol/min/mg [Rhodocyclus purpureus]; 2.324 µmol/min/mg [Rhodospirillum rubrum]; 868 µmol/min/mg [Rhodomicrobium vannielii]
Localisation: mitochondrion [Sus scrofa, Bos taurus]
Source tissue: heart [Sus scrofa, Bos taurus]
Subunits: dimer [Sus scrofa, Bos taurus, Halobacterium salinarum, Rhodobacter capsulatus, Bacillus sp. (in: Bacteria), [Bacillus] caldolyticus, Rhodospirillum rubrum, Methanospirillum hungatei]; dimer (2 * 27500, SDS-PAGE) [Rhodocyclus purpureus]; tetramer [Bacillus subtilis, Escherichia coli, Geobacillus stearothermophilus, Priestia megaterium, Sulfolobus acidocaldarius, Thermoplasma acidophilum, Bacillus sp. (in: Bacteria), Laceyella sacchari]; tetramer (4 * 37000, SDS-PAGE) [Rhodobacter capsulatus, Rhodospirillum rubrum]; tetramer (4 * 36000, SDS-PAGE) [Rhodomicrobium vannielii]; trimer [Rhodospirillum rubrum]
Molecular weight: 27500 Da (2 * 27500, SDS-PAGE) [Rhodocyclus purpureus]; 36000 Da (4 * 36000, SDS-PAGE) [Rhodomicrobium vannielii]; 37000 Da (4 * 37000, SDS-PAGE) [Rhodobacter capsulatus, Rhodospirillum rubrum]; 56000 Da (gel filtration) [Escherichia coli, Sus scrofa, Rhodocyclus purpureus]; 57000 Da (native PAGE) [Rhodocyclus purpureus]; 60000 Da (sucrose density gradient centrifugation) [Escherichia coli, Sus scrofa, Rhodocyclus purpureus]; 72000 Da [Sus scrofa]; 72000 Da (cross-linking experiment) [Rhodospirillum rubrum]; 80000 Da [Rhodobacter capsulatus]; 110000 Da (cross-linking experiment) [Rhodospirillum rubrum]; 122000 Da (gel filtration) [Rhodomicrobium vannielii]; 130000 Da [Thermoplasma acidophilum]; 130000 Da (gel filtration) [Priestia megaterium, Rhodospirillum rubrum]; 130000-140000 Da (gel filtration) [Rhodobacter capsulatus, Rhodospirillum rubrum, Rhodomicrobium vannielii]; 134000 Da [Sulfolobus acidocaldarius]; 134000 Da (sucrose density gradient centrifugation) [Rhodomicrobium vannielii]; 138000 Da [Geobacillus stearothermophilus]; 138000 Da (sucrose density gradient centrifugation) [Priestia megaterium]; 140000 Da [Laceyella sacchari]; 140000 Da (native PAGE) [Rhodospirillum rubrum]; 142000 Da [Bacillus subtilis]; 142000 Da (sucrose density gradient centrifugation) [Rhodobacter capsulatus, Rhodospirillum rubrum]; 146000 Da (cross-linking experiment) [Rhodospirillum rubrum]; 148000 Da [Bacillus subtilis]; 148000 Da (enzyme cross-linking) [Rhodobacter capsulatus]
Thermal stability: 65 °C [Geobacillus stearothermophilus, Thermoplasma acidophilum]; 65 °C (extremely heat-stable, withstanding for over 1 h with no loss of activity) [Rhodospirillum rubrum]

Tayeh, M.A.; Madigan, M.T. Malate dehydrogenases in phototrophic purple bacteria. Thermal stability, amino acid composition and immunological properties (1988), Biochem. J., 252, 595-600.
Organisms: Bacillus subtilis, Escherichia coli, Geobacillus stearothermophilus, Methanospirillum hungatei, Priestia megaterium, Rhodocyclus purpureus, Rhodocyclus purpureus 6770, Rhodomicrobium vannielii, Rhodomicrobium vannielii EY33, Rhodospirillum rubrum, Rhodospirillum rubrum 1.1.1, Sulfolobus acidocaldarius, Thermoplasma acidophilum, Rhodobacter capsulatus, Rhodobacter capsulatus B100, Saccharomyces cerevisiae, Sus scrofa
Natural substrates and products: malate + NAD+ <=> oxaloacetate + NADH + H+ [Bacillus subtilis, Escherichia coli, Sus scrofa, Saccharomyces cerevisiae, Geobacillus stearothermophilus, Priestia megaterium, Sulfolobus acidocaldarius, Thermoplasma acidophilum, Rhodobacter capsulatus, Rhodospirillum rubrum, Rhodomicrobium vannielii, Rhodocyclus purpureus, Rhodobacter capsulatus B100, Rhodocyclus purpureus 6770, Rhodospirillum rubrum 1.1.1, Rhodomicrobium vannielii EY33]
Substrates and products: (S)-malate + NAD+ <=> oxaloacetate + NADH + H+ [Bacillus subtilis, Escherichia coli, Sus scrofa, Saccharomyces cerevisiae, Geobacillus stearothermophilus, Priestia megaterium, Sulfolobus acidocaldarius, Thermoplasma acidophilum, Rhodobacter capsulatus, Rhodospirillum rubrum, Rhodomicrobium vannielii, Rhodocyclus purpureus, Rhodobacter capsulatus B100, Rhodocyclus purpureus 6770, Rhodospirillum rubrum 1.1.1, Rhodomicrobium vannielii EY33]; oxaloacetate + NADH <=> L-malate + NAD+ [Bacillus subtilis, Escherichia coli, Sus scrofa, Saccharomyces cerevisiae, Geobacillus stearothermophilus, Priestia megaterium, Sulfolobus acidocaldarius, Thermoplasma acidophilum, Rhodobacter capsulatus, Rhodospirillum rubrum, Rhodomicrobium vannielii, Rhodocyclus purpureus, Rhodobacter capsulatus B100, Rhodocyclus purpureus 6770, Rhodospirillum rubrum 1.1.1, Rhodomicrobium vannielii EY33]; oxaloacetate + NADH -> L-malate + NAD+ [Methanospirillum hungatei]
Localisation: mitochondrion [Sus scrofa, Saccharomyces cerevisiae]
Source tissue: heart [Sus scrofa]
Subunits: tetramer [Bacillus subtilis, Escherichia coli, Geobacillus stearothermophilus, Priestia megaterium, Sulfolobus acidocaldarius, Thermoplasma acidophilum, Rhodobacter capsulatus, Rhodospirillum rubrum, Rhodomicrobium vannielii]
Molecular weight: 57000 Da [Rhodocyclus purpureus]; 128000 Da [Rhodomicrobium vannielii]; 137000 Da [Rhodobacter capsulatus, Rhodospirillum rubrum]
Thermal stability: 35 °C (loses activity above) [Rhodomicrobium vannielii]; 40 °C [Rhodobacter capsulatus]; 65 °C [Geobacillus stearothermophilus, Thermoplasma acidophilum]; 65 °C (completely stable to 2 h) [Rhodospirillum rubrum]

Jeffery, D.; Goodenough, P.W.; Weitzman, P.D.J. Citrate synthase and malate dehydrogenase from tomato fruit (1988), Phytochemistry, 27, 41-44.
Organisms: Citrullus lanatus subsp. vulgaris, Solanum lycopersicum
Natural substrates and products: malate + NAD+ <=> oxaloacetate + NADH + H+ [Solanum lycopersicum, Citrullus lanatus subsp. vulgaris]
Substrates and products: (S)-malate + NAD+ <=> oxaloacetate + NADH + H+ [Solanum lycopersicum, Citrullus lanatus subsp. vulgaris]; oxaloacetate + NADH <=> L-malate + NAD+ [Solanum lycopersicum, Citrullus lanatus subsp. vulgaris]
Specific activity: 108 µmol/min/mg [Solanum lycopersicum]
Localisation: cytosol [Solanum lycopersicum]; mitochondrion [Solanum lycopersicum]
Source tissue: cotyledon [Citrullus lanatus subsp. vulgaris]; fruit [Solanum lycopersicum]
Subunits: dimer [Citrullus lanatus subsp. vulgaris]; dimer (2 * 40000, SDS-PAGE) [Solanum lycopersicum]
Molecular weight: 40000 Da (2 * 40000, SDS-PAGE) [Solanum lycopersicum]; 76000 Da [Citrullus lanatus subsp. vulgaris]; 76000 Da (gel filtration) [Solanum lycopersicum]

Norman, E.G.; Colman, B. Characterization of a malate dehydrogenase in the cyanobacterium Coccochloris peniocystis (1991), Arch. Microbiol., 156, 28-33.
Organisms: Coccochloris peniocystis, Coccochloris peniocystis 1548, Cyanidium caldarium, Thermoleophilum album, Sus scrofa, Vigna radiata var. radiata
Natural substrates and products: malate + NAD+ <=> oxaloacetate + NADH + H+ [Vigna radiata var. radiata, Cyanidium caldarium, Sus scrofa, Coccochloris peniocystis, Thermoleophilum album, Coccochloris peniocystis 1548]
Substrates and products: (S)-malate + NAD+ <=> oxaloacetate + NADH + H+ [Vigna radiata var. radiata, Cyanidium caldarium, Sus scrofa, Coccochloris peniocystis, Thermoleophilum album, Coccochloris peniocystis 1548]; L-malate + NADP+ <=> oxaloacetate + NADPH + H+ [Coccochloris peniocystis, Coccochloris peniocystis 1548]; oxaloacetate + NADH <=> L-malate + NAD+ [Vigna radiata var. radiata, Cyanidium caldarium, Sus scrofa, Coccochloris peniocystis, Thermoleophilum album, Coccochloris peniocystis 1548]
Inhibitors (-): acetyl-CoA [Coccochloris peniocystis]; ATP [Coccochloris peniocystis, Vigna radiata var. radiata]; citrate [Coccochloris peniocystis]; CoA [Coccochloris peniocystis]; oxaloacetate [Coccochloris peniocystis, Sus scrofa]
KM: 0.024 mM for NAD+ [Coccochloris peniocystis]; 0.178 mM for NADP+ [Coccochloris peniocystis]; 5.6 mM for L-malate [Coccochloris peniocystis]
Specific activity: 110.4 µmol/min/mg [Coccochloris peniocystis]
Localisation: mitochondrion [Sus scrofa]
Source tissue: heart [Sus scrofa]; hypocotyl [Vigna radiata var. radiata]
Molecular weight: 90000 Da (gel filtration) [Coccochloris peniocystis]
pH optimum: 6.7-7.5 [Coccochloris peniocystis]; 7-7.5 [Cyanidium caldarium]; 7.3-7.5 [Thermoleophilum album]

Wiseman, M.S.; McKay, D.; Crow, K.E.; Hardman, M.J. Rat liver mitochondrial malate dehydrogenase: Purification, kinetic properties, and role in ethanol metabolism (1991), Arch. Biochem. Biophys., 290, 191-196.
Organisms: Homo sapiens, Rattus norvegicus, Rattus norvegicus Sprague-Dawley, Sus scrofa
Natural substrates and products: malate + NAD+ <=> oxaloacetate + NADH + H+ [Homo sapiens, Rattus norvegicus, Sus scrofa, Rattus norvegicus Sprague-Dawley]
Substrates and products: (S)-malate + NAD+ <=> oxaloacetate + NADH + H+ [Homo sapiens, Rattus norvegicus, Sus scrofa, Rattus norvegicus Sprague-Dawley]; oxaloacetate + NADH <=> L-malate + NAD+ [Homo sapiens, Rattus norvegicus, Sus scrofa, Rattus norvegicus Sprague-Dawley]
Inhibitors (-): L-malate [Homo sapiens, Rattus norvegicus, Sus scrofa]; oxaloacetate [Rattus norvegicus, Sus scrofa]
Specific activity: 68 µmol/min/mg [Rattus norvegicus]
Localisation: cytosol [Homo sapiens, Rattus norvegicus, Sus scrofa]; mitochondrion [Rattus norvegicus, Sus scrofa]
Source tissue: heart [Sus scrofa]; liver [Homo sapiens, Rattus norvegicus]

Hall, M.D.; Banaszak, L.J. Crystal structure of a ternary complex of Escherichia coli malate dehydrogenase citrate and NAD at 1.9 A resolution (1993), J. Mol. Biol., 232, 213-222.
Organisms: Escherichia coli
Natural substrates and products: malate + NAD+ <=> oxaloacetate + NADH + H+
Substrates and products: (S)-malate + NAD+ <=> oxaloacetate + NADH + H+; citrate + NAD+ -> ? + NADH; oxaloacetate + NADH <=> L-malate + NAD+

Lindbladh, C.; Rault, M.; Hagglund, C.; Small, W.C.; Mosbach, K.; Buelow, L.; Evans, C.; Srere, P.A. Preparation and kinetic characterization of a fusion protein of yeast mitochondrial citrate synthase and malate dehydrogenase (1994), Biochemistry, 33, 11692-11698.
Organisms: Saccharomyces cerevisiae
Natural substrates and products: malate + NAD+ <=> oxaloacetate + NADH + H+
Substrates and products: (S)-malate + NAD+ <=> oxaloacetate + NADH + H+; oxaloacetate + NADH <=> L-malate + NAD+
KM: 0.0094 mM for oxaloacetate (fusion protein of MDH with mitochondrial citrate synthase); 0.0136 mM for NADH (fusion protein of MDH with mitochondrial citrate synthase); 0.014 mM for L-malate (fusion protein of MDH with mitochondrial citrate synthase); 0.023 mM for oxaloacetate; 0.028 mM for L-malate; 0.03 mM for NADH; 0.11 mM for NAD+ (fusion protein of MDH with mitochondrial citrate synthase); 0.14 mM for L-malate (fusion protein of MDH with mitochondrial citrate synthase); 0.28 mM for L-malate; 0.3 mM for NAD+
Subunits: dimer (2 * 90000-95000, fusion protein of MDH with mitochondrial citrate synthase, SDS-PAGE)
Molecular weight: 170000 Da (fusion protein of MDH with mitochondrial citrate synthase, gel filtration)
Purification: fusion protein of MDH with mitochondrial citrate synthase

Muslin, E.H.; Dong, L.; Stevens, F.J.; Donnelly, M.; Schiffer, M.; Anderson, L.E. Engineering a domain-locking disulfide into a bacterial malate dehydrogenase produces a redox-sensitive enzyme (1995), Biophys. J., 68, 2218-2223.
Organisms: Escherichia coli, Pisum sativum, Spinacia oleracea, Sus scrofa, Synechocystis sp., Synechocystis sp. 6803 CF, Zea mays
Natural substrates and products: malate + NAD+ <=> oxaloacetate + NADH + H+ [Sus scrofa, Spinacia oleracea, Pisum sativum, Zea mays, Synechocystis sp., Escherichia coli, Synechocystis sp. 6803 CF]
Substrates and products: (S)-malate + NAD+ <=> oxaloacetate + NADH + H+ [Sus scrofa, Spinacia oleracea, Pisum sativum, Zea mays, Synechocystis sp., Escherichia coli, Synechocystis sp. 6803 CF]; oxaloacetate + NADH <=> L-malate + NAD+ [Sus scrofa, Spinacia oleracea, Pisum sativum, Zea mays, Synechocystis sp., Escherichia coli, Synechocystis sp. 6803 CF]
KM: 0.044 mM for oxaloacetate (mutant L305C) [Escherichia coli]; 0.049 mM for oxaloacetate (wild-type) [Escherichia coli]; 0.052 mM for NADH (mutant N122C-L305C(diamide)) [Escherichia coli]; 0.056 mM for NADH (mutant N122C-L305C(DTT)) [Escherichia coli]; 0.061 mM for NADH (wild-type) [Escherichia coli]; 0.087 mM for NADH (mutant L305C) [Escherichia coli]; 0.26 mM for NAD+ (wild-type) [Escherichia coli]; 0.34 mM for oxaloacetate (mutant N122C-L305C(DTT)) [Escherichia coli]; 0.38 mM for NAD+ (mutant N122C-L305C(DTT)) [Escherichia coli]; 0.5 mM for NAD+ (mutant N122C-L305C(diamide)) [Escherichia coli]; 0.58 mM for oxaloacetate (mutant N122C-L305C(diamide)) [Escherichia coli]; 2.6 mM for L-malate (wild-type) [Escherichia coli]; 5.3 mM for L-malate (mutant N122C-L305C(DTT)) [Escherichia coli]; 6.8 mM for L-malate (mutant N122C-L305C(diamide)) [Escherichia coli]
Localisation: chloroplast [Spinacia oleracea, Pisum sativum, Zea mays]
pH optimum: 6 (mutant N122C-L305C) [Escherichia coli]
Cloning: Escherichia coli malate dehydrogenase gene cloned into expression vector pASK40 by PCR [Escherichia coli]

Van Kuijk, B.L.M.; Stams, A.J.M. Purification and characterization of malate dehydrogenase from the syntrophic propionate-oxidizing bacterium strain MPOB (1996), FEMS Microbiol. Lett., 144, 141-144.
Organisms: Bacillus subtilis, Chlorobaculum tepidum, Escherichia coli, Geobacillus stearothermophilus, Heliomicrobium gestii, Methanothermus fervidus, Phenylobacterium immobile, Planomonospora venezuelensis, Prosthecochloris vibrioformis, Streptomyces atratus, Streptosporangium roseum, Thermus thermophilus, Citrullus lanatus, Mus musculus, Syntrophobacter fumaroxidans, Syntrophobacter fumaroxidans MPOB
Natural substrates and products: malate + NAD+ <=> oxaloacetate + NADH + H+ [Bacillus subtilis, Mus musculus, Thermus thermophilus, Escherichia coli, Geobacillus stearothermophilus, Methanothermus fervidus, Streptosporangium roseum, Citrullus lanatus, Chlorobaculum tepidum, Syntrophobacter fumaroxidans, Planomonospora venezuelensis, Streptomyces atratus, Phenylobacterium immobile, Prosthecochloris vibrioformis, Heliomicrobium gestii, Syntrophobacter fumaroxidans MPOB]
Substrates and products: (S)-malate + NAD+ <=> oxaloacetate + NADH + H+ [Bacillus subtilis, Mus musculus, Thermus thermophilus, Escherichia coli, Geobacillus stearothermophilus, Methanothermus fervidus, Streptosporangium roseum, Citrullus lanatus, Chlorobaculum tepidum, Syntrophobacter fumaroxidans, Planomonospora venezuelensis, Streptomyces atratus, Phenylobacterium immobile, Prosthecochloris vibrioformis, Heliomicrobium gestii, Syntrophobacter fumaroxidans MPOB]; oxaloacetate + NADH <=> L-malate + NAD+ [Bacillus subtilis, Mus musculus, Thermus thermophilus, Escherichia coli, Geobacillus stearothermophilus, Methanothermus fervidus, Streptosporangium roseum, Citrullus lanatus, Chlorobaculum tepidum, Syntrophobacter fumaroxidans, Planomonospora venezuelensis, Streptomyces atratus, Phenylobacterium immobile, Prosthecochloris vibrioformis, Heliomicrobium gestii, Syntrophobacter fumaroxidans MPOB]
Cofactors: NAD+ [Syntrophobacter fumaroxidans]; NADP+ (low activity with) [Syntrophobacter fumaroxidans]
Inhibitors (-): oxaloacetate [Syntrophobacter fumaroxidans, Thermus thermophilus]
KM: 0.03 mM for NADH [Syntrophobacter fumaroxidans]; 0.05 mM for oxaloacetate [Syntrophobacter fumaroxidans]; 1.1 mM for NAD+ [Syntrophobacter fumaroxidans]; 4 mM for L-malate [Syntrophobacter fumaroxidans]
Specific activity: 1728 µmol/min/mg [Syntrophobacter fumaroxidans]
Localisation: cytoplasm [Mus musculus]; mitochondrion [Mus musculus, Thermus thermophilus, Citrullus lanatus]
Subunits: dimer [Thermus thermophilus]; dimer (2 * 35000, SDS-PAGE) [Syntrophobacter fumaroxidans]
Molecular weight: 35000 Da (2 * 35000, SDS-PAGE) [Syntrophobacter fumaroxidans]; 68000 Da (gel filtration) [Syntrophobacter fumaroxidans]
pH optimum: 7.5 (reduction of oxaloacetate) [Syntrophobacter fumaroxidans]; 8.5 [Syntrophobacter fumaroxidans]; 9 (oxidation of L-malate) [Syntrophobacter fumaroxidans]
Temperature optimum: 60 °C [Syntrophobacter fumaroxidans]

Drmota, T.; Tachezy, J.; Kulda, J. Isolation and characterization of cytosolic malate dehydrogenase from Trichomonas vaginalis (1997), Folia Parasitol., 44, 103-108.
Organisms: Mycobacterium leprae, Thermus aquaticus, Trichomonas gallinae, Tritrichomonas suis, Trichomonas vaginalis
Natural substrates and products: malate + NAD+ <=> oxaloacetate + NADH + H+ [Thermus aquaticus, Trichomonas vaginalis, Mycobacterium leprae, Tritrichomonas suis, Trichomonas gallinae]
Substrates and products: (S)-malate + NAD+ <=> oxaloacetate + NADH + H+ [Thermus aquaticus, Trichomonas vaginalis, Mycobacterium leprae, Tritrichomonas suis, Trichomonas gallinae]; oxaloacetate + NADH <=> L-malate + NAD+ [Thermus aquaticus, Trichomonas vaginalis, Mycobacterium leprae, Tritrichomonas suis, Trichomonas gallinae]
Inhibitors (-): oxaloacetate [Trichomonas gallinae, Trichomonas vaginalis, Tritrichomonas suis]
KM: 0.0106 mM for NADH (Tv 10-02) [Trichomonas vaginalis]; 0.011 mM for NADH [Trichomonas gallinae]; 0.013 mM for NADH [Tritrichomonas suis]; 0.016 mM for oxaloacetate [Trichomonas gallinae]; 0.0162 mM for oxaloacetate (Tv 10-02) [Trichomonas vaginalis]; 0.0175 mM for oxaloacetate [Tritrichomonas suis]; 0.02 mM for NADH (Tv-1961) [Trichomonas vaginalis]; 0.02 mM for oxaloacetate (Tv-1961) [Trichomonas vaginalis]; 0.02 mM for NADH (Tv-1973) [Trichomonas vaginalis]; 0.022 mM for NAD+ (Tv-1973) [Trichomonas vaginalis]; 0.043 mM for oxaloacetate (Tv-1973) [Trichomonas vaginalis]; 0.0699 mM for NAD+ (Tv 10-02) [Trichomonas vaginalis]; 0.07 mM for NAD+ [Trichomonas gallinae]; 0.2 mM for L-malate [Trichomonas gallinae]; 1 mM for L-malate (Tv-1961) [Trichomonas vaginalis]; 1.22 mM for L-malate (Tv 10-02) [Trichomonas vaginalis]; 1.4 mM for L-malate (Tv-1973) [Trichomonas vaginalis]
Specific activity: 352.7 µmol/min/mg [Trichomonas vaginalis]
Localisation: cytosol [Trichomonas vaginalis]; hydrogenosome [Trichomonas vaginalis]
Subunits: dimer [Thermus aquaticus]; dimer (2 * 34500, SDS-PAGE) [Trichomonas vaginalis]; hexamer (6 * 37000) [Tritrichomonas suis]
Molecular weight: 34500 Da (2 * 34500, SDS-PAGE) [Trichomonas vaginalis]; 37000 Da (6 * 37000) [Tritrichomonas suis]; 60000 Da (gel filtration) [Trichomonas vaginalis]; 72000 Da (gel filtration) [Trichomonas gallinae]; 244000 Da (gel filtration) [Tritrichomonas suis]
pH optimum: 7.5-8.3 (Tv 10-02, reduction of oxaloacetate) [Trichomonas vaginalis]; 7.8 (strain Tv-1973) [Trichomonas vaginalis]; 7.8-7.9 (Tv-1961, reduction of oxaloacetate) [Trichomonas vaginalis]; 8 (oxaloacetate reduction) [Tritrichomonas suis]; 9 (oxalacetate reduction) [Trichomonas gallinae]; 9 (malate oxidation, above pH 9.0, strain Tv-1973) [Trichomonas vaginalis]; 9.2-10.7 (malate oxidation, strain Tv-1961) [Trichomonas vaginalis]; 9.5 (reverse reaction from malate to oxalacetate) [Trichomonas vaginalis]
Application: medicine (therapy development for sexually transmitted disease of humans) [Trichomonas vaginalis]

Wise, D.J.; Anderson, C.D.; Anderson, B.M. Purification and kinetic characterization of Haemophilus parasuis malate dehydrogenase (1997), Arch. Biochem. Biophys., 344, 176-183.
Organisms: Glaesserella parasuis
Natural substrates and products: malate + NAD+ <=> oxaloacetate + NADH + H+
Substrates and products: (S)-malate + NAD+ <=> oxaloacetate + NADH + H+; 3-acetylpyridine adenine dinucleotide + L-malate -> ?; nicotinamide 1-N6-ethenoadenine dinucleotide + L-malate -> ?; nicotinamide hypoxanthine dinucleotide + L-malate -> ?; oxaloacetate + NADH <=> L-malate + NAD+; pyridine 3-aldehyde adenine dinucleotide + L-malate -> ?; thionicotinamide adenine dinucleotide + L-malate -> ?
Cofactors: NAD+ (NADP+ does not serve as a coenzyme)
Inhibitors (-): 3-Aminopyridine adenine dinucleotide; 3-methylpyridine adenine dinucleotide; 3-pyridylacetonitrile adenine dinucleotide; 3-pyridylcarbinol adenine dinucleotide; adenosine; adenosine 5'-diphosphoribose; ADP; AMP; ATP; Hydroxymalonate; NAD+; NADH (product inhibition); pyridine adenine dinucleotide
KM: 0.0165 mM for NADH; 0.0667 mM for 3-acetylpyridine adenine dinucleotide; 0.072 mM for oxaloacetate; 0.117 mM for NAD+; 0.132 mM for Thionicotinamide adenine dinucleotide; 0.19 mM for pyridine 3-aldehyde adenine dinucleotide; 0.25 mM for nicotinamide hypoxanthine dinucleotide; 0.55 mM for malate; 1.464 mM for nicotinamide 1-N6-ethenoadenine dinucleotide
Specific activity: 222 µmol/min/mg
Localisation: cytoplasm
Subunits: dimer (2 * 34600, SDS-PAGE)
Molecular weight: 34600 Da (2 * 34600, SDS-PAGE); 68400 Da (gel filtration)
Storage: -15°C, in 10 mM potassium phosphate buffer, pH 7.5, containing 0.1 M KCl, stable for at least 3 months with no apparent loss of activity
Application: agriculture (swine respiratory pathogen is the etiological agent of Glaesser's disease, swine industry economic losses worldwide)

Musrati, R.A.; Kollarova, M.; Mernik, N.; Mikulasova, D. Malate dehydrogenase: Distribution, function and properties (1998), Gen. Physiol. Biophys., 17, 193-210.
Organisms: Citrullus lanatus, Escherichia coli, Eucalyptus globulus, Euglena gracilis, Haloarcula marismortui, Kitasatospora aureofaciens, Methanothermus fervidus, Sulfolobus acidocaldarius, Thermus thermophilus, Mus musculus, Nitzschia alba, Rattus norvegicus, Saccharomyces cerevisiae, Sus scrofa, Zea mays
Natural substrates and products: malate + NAD+ <=> oxaloacetate + NADH + H+ [Haloarcula marismortui, Mus musculus, Thermus thermophilus, Escherichia coli, Rattus norvegicus, Sus scrofa, Saccharomyces cerevisiae, Euglena gracilis, Zea mays, Sulfolobus acidocaldarius, Kitasatospora aureofaciens, Methanothermus fervidus, Citrullus lanatus, Nitzschia alba, Eucalyptus globulus]
Substrates and products: (S)-malate + NAD+ <=> oxaloacetate + NADH + H+ [Haloarcula marismortui, Mus musculus, Thermus thermophilus, Escherichia coli, Rattus norvegicus, Sus scrofa, Saccharomyces cerevisiae, Euglena gracilis, Zea mays, Sulfolobus acidocaldarius, Kitasatospora aureofaciens, Methanothermus fervidus, Citrullus lanatus, Nitzschia alba, Eucalyptus globulus]; oxaloacetate + NADH <=> L-malate + NAD+ [Haloarcula marismortui, Mus musculus, Thermus thermophilus, Escherichia coli, Rattus norvegicus, Sus scrofa, Saccharomyces cerevisiae, Euglena gracilis, Zea mays, Sulfolobus acidocaldarius, Kitasatospora aureofaciens, Methanothermus fervidus, Citrullus lanatus, Nitzschia alba, Eucalyptus globulus]
Activators (+): NaCl (activation of the enzyme obtained by increasing the salt concentration to 3 M NaCl/l) [Kitasatospora aureofaciens]
Localisation: chloroplast [Euglena gracilis, Zea mays]; cytoplasm [Mus musculus, Sus scrofa, Saccharomyces cerevisiae]; cytosol [Mus musculus, Thermus thermophilus, Rattus norvegicus, Sus scrofa, Saccharomyces cerevisiae, Euglena gracilis]; glyoxysome [Euglena gracilis, Citrullus lanatus]; microbody [Euglena gracilis]; mitochondrion [Mus musculus, Thermus thermophilus, Rattus norvegicus, Sus scrofa, Saccharomyces cerevisiae, Citrullus lanatus]; mitochondrion (outer membrane, intermembrane space, inner membrane, matrix) [Euglena gracilis]; peroxisome [Euglena gracilis]
Source tissue: heart [Sus scrofa]; liver [Rattus norvegicus]
Subunits: dimer [Sus scrofa, Saccharomyces cerevisiae, Euglena gracilis]; dimer (2 * 35000, SDS-PAGE) [Thermus thermophilus]; dimer (2 * 38000) [Eucalyptus globulus]; octamer [Nitzschia alba]
Molecular weight: 35000 Da (2 * 35000, SDS-PAGE) [Thermus thermophilus]; 38000 Da (2 * 38000) [Eucalyptus globulus]; 70000 Da [Rattus norvegicus, Methanothermus fervidus]
Stability: only stable in highly concentrated solutions of certain salts [Haloarcula marismortui]
Cloning: cDNA encoding mitochondrial malate dehydrogenase sequenced [Eucalyptus globulus]; gene encoding mitochondrial isoenzyme of MDH is present in a single copy in genomic DNA [Saccharomyces cerevisiae]; gene for tMDH expressed in Escherichia coli and sequence reported [Thermus thermophilus]; structural gene expressed in Escherichia coli expression vector pET11a, large amounts of soluble but inactive form of the enzyme produced upon its induction [Haloarcula marismortui]

Enzyme: EC 1.1.1.37: (S)-malate dehydrogenase (NAD+, oxaloacetate-forming).
Hartl 1987, Protein: pig [Sus scrofa]
Tayeh 1987, Protein: ox [Bos taurus]; formerly Rhodopseudomonas capsulata; B100 [Rhodobacter capsulatus]; B100 [Rhodobacter capsulatus B100]; pig [Sus scrofa]
Tayeh 1988, Protein: formerly Rhodopseudomonas capsulata; B100 [Rhodobacter capsulatus]; B100 [Rhodobacter capsulatus B100]; yeast [Saccharomyces cerevisiae]; pig [Sus scrofa]
Norman 1991, Protein: no. 1548 [Coccochloris peniocystis, Coccochloris peniocystis 1548]; pig [Sus scrofa]; black gram, mung bean [Vigna radiata var. radiata]
Wiseman 1991, Protein: human [Homo sapiens]; rat; Sprague-Dawley [Rattus norvegicus]; Sprague-Dawley [Rattus norvegicus Sprague-Dawley]; pig [Sus scrofa]
Lindbladh 1994, Protein: yeast
Lindbladh 1994, Names used: MDH
Muslin 1995, Protein: mdh (P61889) [Escherichia coli]; pea [Pisum sativum]; spinach [Spinacia oleracea]; pig [Sus scrofa]; maize [Zea mays]
Van Kuijk 1996, Protein: watermelon [Citrullus lanatus]; mouse [Mus musculus]; DSM 10017 [Syntrophobacter fumaroxidans, Syntrophobacter fumaroxidans MPOB]
Drmota 1997, Protein: strain TV 10-02, strain Tv-1961, strain Tv-1973 [Trichomonas vaginalis]
Musrati 1998, Protein: watermelon [Citrullus lanatus]; mouse [Mus musculus]; marine diatom [Nitzschia alba]; rat [Rattus norvegicus]; yeast [Saccharomyces cerevisiae]; pig [Sus scrofa]; maize [Zea mays]